1,4-dihydroxyanthraquinone
Mus musculus, Comparative Toxicogenomics Database, MeSH C034890

Effects on cell and tissue processes:
- 1,4-dihydroxyanthraquinone affects cellular metabolic process, in L Cells (PMID 26178874)
- Mitomycin affects the reaction [1,4-dihydroxyanthraquinone affects cellular metabolic process], in L Cells (PMID 26178874)
- purpurin anthraquinone affects the reaction [1,4-dihydroxyanthraquinone affects cellular metabolic process], in L Cells (PMID 26178874)
